Curated model of A. baumannii ATCC 19606 (BioModels MODEL2406250008): Nitrogen metabolism ///
Organism: Acinetobacter baumannii ATCC 19606 = CIP 70.34 = JCM 6841
1 reaction.

reaction | equation | compartment | EC | gene rule | PMID
R954: Nitrite permease | Nitrite [cytoplasm] → External Nitrite [extracellular] | several | 1.7.3.1 | - | -